Secondary metabolite biosynthesis in Humulus lupulus (European hop)

Class: Secondary metabolite biosynthesis

Member: 2-acyl-4-prenylphloroglucinol 6-prenyltransferase, chloroplastic, UniProt A0A0B4ZTQ2, EC 2.5.1.137
  a 2-acyl-4-prenylphloroglucinol + dimethylallyl diphosphate = a 2-acyl-4,6-diprenylphloroglucinol + diphosphate [RHEA:51756] PMID:25564559
  a 2-acyl-4,6-diprenylphloroglucinol + dimethylallyl diphosphate = a 2-acyl-4,6,6-triprenylphloroglucinol + diphosphate [RHEA:51760] PMID:25564559
  Cofactors: Mg(2+)
  Location: Plastid. Plastid, chloroplast membrane; Multi-pass membrane protein
  Evidence for the pathway: curator inference (PMID:30468448)
Member: 4-coumarate--CoA ligase CCL1, gene CCL1, UniProt M4ISH0, EC 6.2.1.12
  (E)-4-coumarate + ATP + CoA => (E)-4-coumaroyl-CoA + AMP + diphosphate [RHEA:19641] PMID:23300257
  Location: Cytoplasm
  Evidence for the pathway: curator inference (PMID:30468448)
Member: Isovalerate--CoA ligase CCL2, gene CCL2, UniProt M4IRL4, EC 6.2.1.-
  3-methylbutanoate + ATP + CoA => 3-methylbutanoyl-CoA + AMP + diphosphate [RHEA:46184] PMID:23300257
  butanoate + ATP + CoA => butanoyl-CoA + AMP + diphosphate [RHEA:46172] PMID:23300257
  hexanoate + ATP + CoA => hexanoyl-CoA + AMP + diphosphate [RHEA:43740] PMID:23300257
  pentanoate + ATP + CoA => pentanoyl-CoA + AMP + diphosphate [RHEA:46168] PMID:23300257
  3-methylpentanoate + ATP + CoA => 3-methylpentanoyl-CoA + AMP + diphosphate [RHEA:66992] PMID:23300257
  4-methylpentanoate + ATP + CoA => 4-methylpentanoyl-CoA + AMP + diphosphate [RHEA:66988] PMID:23300257
  Location: Cytoplasm, cytosol
  Function: Involved in the biosynthesis of prenylated phenolics natural products which contribute to the bitter taste of beer and display broad biological activities (Probable). Catalyzes the ligation of CoA on isovalerate to produce 3-methylbutanoyl-CoA (PubMed:23300257). Can also use butanoate, hexanoate, pentanoate, 3-methylpentanoate and 4-methylpentanoate as substrates with a lower efficiency (PubMed:23300257).
  Evidence for the pathway: curator inference (PMID:30468448)
Member: Acetate--CoA ligase CCL3, gene CCL3, UniProt M4IS88, EC 6.2.1.1, 6.2.1.-, 6.2.1.17
  acetate + ATP + CoA => acetyl-CoA + AMP + diphosphate [RHEA:23176] PMID:23300257
  propanoate + ATP + CoA => propanoyl-CoA + AMP + diphosphate [RHEA:20373] PMID:23300257
  butanoate + ATP + CoA => butanoyl-CoA + AMP + diphosphate [RHEA:46172] PMID:23300257
  3-methylbutanoate + ATP + CoA => 3-methylbutanoyl-CoA + AMP + diphosphate [RHEA:46184] PMID:23300257
  pentanoate + ATP + CoA => pentanoyl-CoA + AMP + diphosphate [RHEA:46168] PMID:23300257
  hexanoate + ATP + CoA => hexanoyl-CoA + AMP + diphosphate [RHEA:43740] PMID:23300257
  2-methylpropanoate + ATP + CoA => 2-methylpropanoyl-CoA + AMP + diphosphate [RHEA:46176] PMID:23300257
  2-methylbutanoate + ATP + CoA => 2-methylbutanoyl-CoA + AMP + diphosphate [RHEA:46180] PMID:23300257
  2-methylpentanoate + ATP + CoA => 2-methylpentanoyl-CoA + AMP + diphosphate [RHEA:66996] PMID:23300257
  3-methylpentanoate + ATP + CoA => 3-methylpentanoyl-CoA + AMP + diphosphate [RHEA:66992] PMID:23300257
  4-methylpentanoate + ATP + CoA => 4-methylpentanoyl-CoA + AMP + diphosphate [RHEA:66988] PMID:23300257
  Location: Cytoplasm, cytosol
  Evidence for the pathway: curator inference (PMID:30468448)
Member: 2-methylpropanoate--CoA ligase CCL4, gene CCL4, UniProt M4IQQ5, EC 6.2.1.-, 6.2.1.17
  2-methylpropanoate + ATP + CoA => 2-methylpropanoyl-CoA + AMP + diphosphate [RHEA:46176] PMID:23300257
  propanoate + ATP + CoA => propanoyl-CoA + AMP + diphosphate [RHEA:20373] PMID:23300257
  butanoate + ATP + CoA => butanoyl-CoA + AMP + diphosphate [RHEA:46172] PMID:23300257
  2-methylbutanoate + ATP + CoA => 2-methylbutanoyl-CoA + AMP + diphosphate [RHEA:46180] PMID:23300257
  Location: Cytoplasm, cytosol
  Function: Involved in the biosynthesis of prenylated phenolics natural products which contribute to the bitter taste of beer and display broad biological activities (Probable). Catalyzes the ligation of CoA on 2-methylpropanoate (isobutyric acid) and 2-methylbutanoate to produce 2-methylpropanoyl-CoA and 2-methylbutanoyl-CoA, respectively (PubMed:23300257). Can also use propanoate and butanoate as substrates with a lower efficiency (PubMed:23300257).
  Evidence for the pathway: curator inference (PMID:30468448)
Member: 2-acylphloroglucinol 4-prenyltransferase, chloroplastic, UniProt E5RP65, EC 2.5.1.136
  a 2-acylphloroglucinol + dimethylallyl diphosphate = a 2-acyl-4-prenylphloroglucinol + diphosphate [RHEA:51752] PMID:22166201
  Cofactors: Mg(2+)
  Location: Plastid. Plastid, chloroplast membrane; Multi-pass membrane protein
  Function: Involved in the biosynthesis of prenylated phenolics natural products which contribute to the bitter taste of beer and display broad biological activities (Probable). Catalyzes the first prenylation step in the beta-bitter acid pathway (PubMed:22166201, Ref.2). Abble to transfer dimethylallyl diphosphate (DMAPP) or geranyl diphosphate (GPP) to phlorisovalerophenone (PIVP), phlorisobutrylphenone (PIMP) and naringenin chalcone (Ref.2). Can also use phlorisobutyrophenone (PIBP) and phlormethylbutanophenone (PMBP) as substrates, but not 6'-O-methylated chalcone or naringenin (PubMed:22166201).
  Evidence for the pathway: curator inference (PMID:30468448)
Member: Desmethylxanthohumol 6'-O-methyltransferase, gene OMT1, UniProt B0ZB55, EC 2.1.1.338
  desmethylxanthohumol + S-adenosyl-L-methionine => xanthohumol + S-adenosyl-L-homocysteine + H(+) [RHEA:51696] PMID:18223037
  xanthogalenol + S-adenosyl-L-methionine => 4'-O-methylxanthohumol + S-adenosyl-L-homocysteine + H(+) [RHEA:51700] PMID:18223037
  Regulation: Inhibited by S-adenosyl homocysteine.
  Location: Cytoplasm
  Evidence for the pathway: curator inference (PMID:30468448)
Member: Xanthohumol 4-O-methyltransferase, gene OMT2, UniProt B0ZB56, EC 2.1.1.339, 2.1.1.338, 2.1.1.154
  xanthohumol + S-adenosyl-L-methionine => 4-O-methylxanthohumol + S-adenosyl-L-homocysteine + H(+) [RHEA:51704] PMID:18223037
  desmethylxanthohumol + S-adenosyl-L-methionine => xanthohumol + S-adenosyl-L-homocysteine + H(+) [RHEA:51696] PMID:18223037
  isoliquiritigenin + S-adenosyl-L-methionine => 2'-O-methylisoliquiritigenin + S-adenosyl-L-homocysteine + H(+) [RHEA:21608] PMID:18223037
  trans-resveratrol + S-adenosyl-L-methionine => 3-methoxy-4',5-dihydroxy-trans-stilbene + S-adenosyl-L-homocysteine + H(+) [RHEA:32111] PMID:18223037
  Regulation: Inhibited by S-adenosyl homocysteine.
  Location: Cytoplasm
  Function: Involved in the biosynthesis of prenylated phenolics natural products which contribute to the bitter taste of beer and display broad biological activities (Probable). O-methyltransferase with a low substrate selectivity (PubMed:18223037). Methylates chalconaringenin, desmethylxanthohumol, xanthohumol, isoliquiritigenin, butein, 2',4-dihydroxychalcone, resveratrol, genistein and guaiacol (PubMed:18223037). Catalyzes the biosynthesis of 2',4'-dihydroxy-4,6'-dimethoxy-3'-prenylchalcone (4-O-methylxanthohumol) (PubMed:18223037).
  Evidence for the pathway: curator inference (PMID:30468448)
Member: 2-acylphloroglucinol 4-prenyltransferase, gene PT1L, UniProt A0A0B5A051, EC 2.5.1.136
  2',4,4',6'-tetrahydroxychalcone + dimethylallyl diphosphate = desmethylxanthohumol + diphosphate [RHEA:51876] PMID:29760092
  a 2-acylphloroglucinol + dimethylallyl diphosphate = a 2-acyl-4-prenylphloroglucinol + diphosphate [RHEA:51752] PMID:25564559
  Cofactors: Mg(2+)
  Regulation: Stimulated by CHIL2 but inhibited by CHIL1.
  Location: Plastid. Plastid, chloroplast membrane; Multi-pass membrane protein
  Evidence for the pathway: curator inference (PMID:30468448)
Member: Phloroisovalerophenone synthase, gene VPS, UniProt O80400, EC 2.3.1.156, 2.3.1.74
  3-methylbutanoyl-CoA + 3 malonyl-CoA + 3 H(+) => phlorisovalerophenone + 3 CO2 + 4 CoA [RHEA:23572] PMID:10336650, PMID:11272819, PMID:15170123
  (E)-4-coumaroyl-CoA + 3 malonyl-CoA + 3 H(+) => 2',4,4',6'-tetrahydroxychalcone + 3 CO2 + 4 CoA [RHEA:11128] PMID:15170123
  2-methylpropanoyl-CoA + 3 malonyl-CoA + 3 H(+) => phlorisobutanophenone + 3 CO2 + 4 CoA [RHEA:67000] PMID:15170123
  Evidence for the pathway: curator inference (PMID:30468448)
